Curated chemical-gene interactions, Comparative Toxicogenomics Database
Organism: Rattus norvegicus

The compound results in decreased activity of protein:
- Maoa (PMID 15178694)

Compound: brofaromine (MeSH C038213)
